Organism: Rattus norvegicus
Source: PhosphoSitePlus regulatory sites

Modified sites with a known effect (10):
- S326 phosphorylation: GSGGGGGsGGGSGGK | function: molecular association, regulation; intracellular localization | protein binding: HRas (induced) | PMID 21382555
- S390 phosphorylation: KGKEEVAsALVHILQ | function: molecular association, regulation; intracellular localization | protein binding: HRas (induced) | PMID 21382555
- S407 phosphorylation: GKAKDFLsDMAMSEV | domain RasGAP | function: molecular association, regulation; intracellular localization | protein binding: HRas (induced) | PMID 21382555
- S777 phosphorylation: EPEQKMLsVNKSVSM | domain DUF3498 | function: molecular association, regulation; intracellular localization | protein binding: HRas (induced) | PMID 21382555
- S780 phosphorylation: MARGLNSsMDMARLP | domain DUF3498 | function: activity, induced | PMID 14970204
- S781 phosphorylation: KMLSVNKsVSMLDLQ | domain DUF3498 | function: molecular association, regulation; intracellular localization | protein binding: HRas (induced) | PMID 21382555
- S783 phosphorylation: LSVNKSVsMLDLQGD | domain DUF3498 | function: molecular association, regulation; intracellular localization | protein binding: HRas (induced) | PMID 21382555
- S836 phosphorylation: AGRLSQGsGSSITAA | domain DUF3498 | function: molecular association, regulation; intracellular localization | protein binding: HRas (induced) | PMID 21382555
- S1108 phosphorylation: PARPRQQsLSKEGSI | domain DUF3498 | function: molecular association, regulation; intracellular localization | protein binding: PSD-95 (disrupted) | note: SynGAP dispersion from dendritic spines, Ras activity and GluA1 tafficking during LTP | PMID 25569349
- S1138 phosphorylation: PSITKQHsQTPSTLN | domain DUF3498 | function: activity, induced; molecular association, regulation; intracellular localization | protein binding: PSD-95 (disrupted) | note: SynGAP dispersion from dendritic spines, Ras activity and GluA1 tafficking during LTP | PMID 14970204; 25569349

Protein: Syngap1 (synaptic Ras GTPase activating protein 1)
Protein type: GAP; GAP, Ras
UniProt: Q9QUH6
